Reaction class: N1a-N2a:*-*:C8y-C8y; N5x-N4y:*-C1y:C8x+C8y-C8x+C8y
KEGG reaction class RC03200 (atom-type changes at the reaction centre, the different atoms and the matched atoms)

[Substrate-product pairs]
  ATP / 1-(5-Phospho-D-ribosyl)-ATP

[Reactions]
  1-(5-Phospho-D-ribosyl)-ATP + Diphosphate <=> ATP + 5-Phospho-alpha-D-ribose 1-diphosphate (R01071)

[Orthologs]
  ATP phosphoribosyltransferase [EC:2.4.2.17] (K00765)
  ATP phosphoribosyltransferase regulatory subunit (K02502)
